ALCAM: innate immunity interactions
Curated in InnateDB. Organism: Homo sapiens.

- ALCAM interacts with POLR2F (transcriptional regulation; ALCAM dna). chromatin immunoprecipitation assay, lymphocyte, Burkitt lymphoma cell line, PMID 23994473
- EGFR interacts with ALCAM (physical association). pull down, epithelial cell, carcinoma cell line, PMID 16799092; affinity chromatography technology, PMID 16799092